References for The Uncharacterized Bacterial 5 TMS Protein-1 (UBP1) Family (TC 9.B.238)
============================================================

Aguilar, P.S., A.M. Hernandez-Arriaga, L.E. Cybulski, A.C. Erazo, and D. de Mendoza. (2001). Molecular basis of thermosensing: a two-component signal transduction thermometer in Bacillus subtilis. EMBO. J. 20: 1681-1691.
Albanesi, D., M.C. Mansilla, and D. de Mendoza. (2004). The membrane fluidity sensor DesK of Bacillus subtilis controls the signal decay of its cognate response regulator. J. Bacteriol. 186: 2655-2663.
Almada, J.C., A. Bortolotti, J.M. Ruysschaert, D. de Mendoza, M.E. Inda, and L.E. Cybulski. (2021). Interhelical H-Bonds Modulate the Activity of a Polytopic Transmembrane Kinase. Biomolecules 11:.
Cybulski, L.E., D. Albanesi, M.C. Mansilla, S. Altabe, P.S. Aguilar, and D. de Mendoza. (2002). Mechanism of membrane fluidity optimization: isothermal control of the Bacillus subtilis acyl-lipid desaturase. Mol. Microbiol. 45: 1379-1388.
Hunger, K., C.L. Beckering, and M.A. Marahiel. (2004). Genetic evidence for the temperature-sensing ability of the membrane domain of the Bacillus subtilis histidine kinase DesK. FEMS Microbiol. Lett. 230: 41-46.
Leusenko, A.V., K.S. Mironov, and D.A. Los. (2023). Transmembrane and PAS domains of the histidine kinase Hik33 as regulators of cold and light responses in the cyanobacterium Synechocystis sp. PCC 6803. Biochimie. [Epub: Ahead of Print]